5-hydroxyflavone
Mus musculus, Comparative Toxicogenomics Database, MeSH C062711

Interactions in context:
- 5-hydroxyflavone inhibits the reaction [Lipopolysaccharides results in increased expression of NOS2 protein] (PMID 12512693)
